Reaction: H2O + N-Formyl-Nle-Ala-Ser <-> Formate + Nle-Ala-Ser (SABIO-RK)

Arabidopsis thaliana: peptide deformylase (EC 3.5.1.88), PDF1B (Q9FUZ2). Source: Distinctive features of the two classes of eukaryotic peptide deformylases (PMID 11733990).
  - H2O + N-Formyl-Nle-Ala-Ser => Formate + Nle-Ala-Ser; cofactor Ni2+; rate law Michaelis-Menten; recombinant; pH 7.5, 37 °C; Km(N-Formyl-Nle-Ala-Ser) 0.011 ± 0.007 M, kcat 136 ± 60 s^-1
Arabidopsis thaliana: peptide deformylase (EC 3.5.1.88), PDF1A (Q9FV53). Source: Distinctive features of the two classes of eukaryotic peptide deformylases (PMID 11733990).
  - N-Formyl-Nle-Ala-Ser + H2O => Formate + Nle-Ala-Ser; cofactor Zn2+; rate law Michaelis-Menten; recombinant; pH 7.5, 37 °C; kcat 26 ± 3 s^-1, Km(N-Formyl-Nle-Ala-Ser) 0.0006 ± 0.0002 M